A KEGG ortholog group

## Reactions catalysed
- 2 H2O + 2 Plastoquinone + 4 hn <=> Oxygen + 2 Plastoquinol (R09503)

## Pathways
- Photosynthesis (map00195)
- Metabolic pathways (map01100)

## Modules
- Photosystem II (M00161)

## Functional classification
- KEGG Orthology (KO) > Brite Hierarchies > Protein families: metabolism > Photosynthesis proteins
- Enzymes > 1. Oxidoreductases > 1.10  Acting on diphenols and related substances as donors > 1.10.3  With oxygen as acceptor > 1.10.3.9  photosystem II
- Photosynthesis proteins > Photosystem and electron transport system > Photosystem II (P680 chlorophyll a) [OT] > Main subunits

This ortholog is photosystem II P680 reaction center D1 protein.
KEGG ortholog K02703
Symbol: psbA
EC: 1.10.3.9

## Genes in model organisms
- Arabidopsis thaliana (thale cress): psbA
- Oryza sativa japonica (Japanese rice): psbA
- Synechocystis sp. PCC 6803: psbA3, psbA1, psbA2

## References
- Ravnikar PD et al. Nucleotide sequence of a second psbA gene from the unicellular cyanobacterium Synechocystis 6803. Nucleic Acids Res 17:3991 (1989) PMID:2499875
- Liere K et al. Identification and characterization of the Arabidopsis thaliana chloroplast DNA region containing the genes psbA, trnH and rps19'. Curr Genet 28:128-30 (1995) PMID:8590463
